# SMb20039 regulon

Organism: Azorhizobium caulinodans ORS 571
Source: RegPrecise 3
Regulator type: Transcription factor
Size: 1 genes in 1 operons
Method: comparative genomics reconstruction; positions are relative to the first gene's start codon

Regulated operons:
- COG697. Site: AACTGTGTGGT-(8)-TCCATACTGTT-(6)-AACCGTATGGC at -110 (score 10.8). Genes: COG697 (AZC_0293): Permease of the drug/metabolite transporter (DMT) superfamily, COG697(RhaT).

Regulator family: GntR/MocR
Regulator locus tag: AZC_0292
Regulog: SMb20039 - Rhizobiales
